Il6st
Organism: Mus musculus
Protein name: Interleukin-6 receptor subunit beta

Ligands in cell-cell communication lists:
1. Cntf (Ciliary neurotrophic factor): listed by Baccin 2020, Cain 2020, CellTalkDB, ConnectomeDB2025, Ding 2016, NicheNet v1, OmniPath ligrecextra, Skelly 2018, Yuzwa 2016; inferred from the human pair; stimulation; Cytokine; secreted ligand; curators' verdict: not expressed; PMID 20610800, 16051226, 12643274, 36930708, 18775332, 9143707, 10966616
2. Ctf1 (Cardiotrophin-1): listed by Baccin 2020, Cain 2020, CellTalkDB, ConnectomeDB2025, Ding 2016, NicheNet v1, OmniPath ligrecextra, Skelly 2018, Yuzwa 2016; inferred from the human pair; stimulation; Cytokine; secreted ligand; curators' verdict: not expressed; PMID 9143707, 11834704, 23331499, 9030543
3. Il11 (Interleukin-11): listed by Baccin 2020, Cain 2020, CellTalkDB, ConnectomeDB2025, Ding 2016, NicheNet v1, OmniPath ligrecextra, Skelly 2018, Yuzwa 2016; stimulation; Interleukin; secreted ligand; curators' verdict: not expressed; PMID 26826523, 10948192, 7957045, 9560294, 8360477, 9143707, 37985757, 28232471
4. Il6 (Interleukin-6): listed by Baccin 2020, Cain 2020, CellTalkDB, ConnectomeDB2025, Ding 2016, NicheNet v1, OmniPath ligrecextra, Skelly 2018, Yuzwa 2016; inferred from the human pair; stimulation; Interleukin; secreted ligand; curators' verdict: correct; PMID 30648776, 9694899, 15895091, 14557255, 17145710, 36930708, 3136546, 19715447, 12829785, 2788034, 7744001, 8293462, 18775332, 8702737, 1995637, 11251120
5. Osm (Oncostatin-M): listed by Baccin 2020, Cain 2020, CellTalkDB, ConnectomeDB2025, Ding 2016, NicheNet v1, OmniPath ligrecextra, Skelly 2018, Yuzwa 2016; inferred from the human pair; stimulation; Cytokine; secreted ligand; curators' verdict: correct; PMID 30373773, 1542794, 10854424, 10997905, 16051226, 8999038, 33961781, 9143707
6. Clcf1 (Cardiotrophin-like cytokine factor 1): listed by Baccin 2020, Cain 2020, CellTalkDB, ConnectomeDB2025, NicheNet v1, OmniPath ligrecextra, Skelly 2018; inferred from the human pair; stimulation; Cytokine; secreted ligand; curators' verdict: correct; PMID 26198769, 10966616, 11285233, 9143707, 36930708
7. Ebi3 (Interleukin-27 subunit beta): listed by Baccin 2020, Cain 2020, CellTalkDB, ConnectomeDB2025, NicheNet v1, OmniPath ligrecextra, Skelly 2018; predicted; stimulation; Cytokine; secreted ligand; curators' verdict: correct; PMID 20610800, 28280243, 22306691, 35579417, 36930708
8. Lif (Leukemia inhibitory factor): listed by Baccin 2020, CellTalkDB, ConnectomeDB2025, NicheNet v1, OmniPath ligrecextra, Skelly 2018; inferred from the human pair; stimulation; Cytokine; secreted ligand; curators' verdict: not expressed; PMID 9716487, 26187859, 16051226, 9568895, 16036214, 14527405, 17145710, 36930708, 12707269, 10811661, 9143707
9. Il27 (Interleukin-27 subunit alpha): listed by CellTalkDB, ConnectomeDB2025, NicheNet v1, OmniPath ligrecextra; predicted; stimulation; PMID 20974977, 21057510, 35579417, 36930708
10. Crlf1 (Cytokine receptor-like factor 1): listed by ConnectomeDB2025, NicheNet v1, OmniPath ligrecextra; inferred from the human pair; predicted; stimulation; PMID 10966616, 11285233, 11294841
11. Lifr (Leukemia inhibitory factor receptor): listed by Cain 2020, Ding 2016, Yuzwa 2016
12. Il12a (Interleukin-12 subunit alpha): listed by ConnectomeDB2025, NicheNet v1; predicted; PMID 22306691